Rifampin
Sus scrofa, Comparative Toxicogenomics Database, MeSH D012293

Rifampin results in increased expression of mRNA:
- CYP2B6B (PMID 19464568)
